Lipid IV(A) biosynthesis in Yersinia pseudotuberculosis serotype I (strain IP32953)

Class: Glycolipid biosynthesis

Sub-pathway: lipid IV(A) from (3R)-3-hydroxytetradecanoyl-[acyl-carrier-protein] and UDP-N-acetyl-alpha-D-glucosamine
Step 1 of 6: Acyl-[acyl-carrier-protein]--UDP-N-acetylglucosamine O-acyltransferase, gene lpxA (YPTB2991), UniProt Q667K1, EC 2.3.1.129
  a (3R)-hydroxyacyl-[ACP] + UDP-N-acetyl-alpha-D-glucosamine = a UDP-3-O-[(3R)-3-hydroxyacyl]-N-acetyl-alpha-D-glucosamine + holo-[ACP] [RHEA:67812]
  Location: Cytoplasm
  Evidence for the pathway: by sequence model
Step 2 of 6: UDP-3-O-acyl-N-acetylglucosamine deacetylase, gene lpxC (YPTB0694), UniProt Q66EJ9, EC 3.5.1.108
  a UDP-3-O-[(3R)-3-hydroxyacyl]-N-acetyl-alpha-D-glucosamine + H2O = a UDP-3-O-[(3R)-3-hydroxyacyl]-alpha-D-glucosamine + acetate [RHEA:67816]
  Cofactors: Zn(2+)
  Function: Catalyzes the hydrolysis of UDP-3-O-myristoyl-N-acetylglucosamine to form UDP-3-O-myristoylglucosamine and acetate, the committed step in lipid A biosynthesis.
  Evidence for the pathway: by sequence model
Step 3 of 6: UDP-3-O-(3-hydroxymyristoyl)glucosamine N-acyltransferase, gene lpxD (YPTB2993), UniProt Q667J9, EC 2.3.1.191
  a UDP-3-O-[(3R)-3-hydroxyacyl]-alpha-D-glucosamine + a (3R)-hydroxyacyl-[ACP] = a UDP-2-N,3-O-bis[(3R)-3-hydroxyacyl]-alpha-D-glucosamine + holo-[ACP] + H(+) [RHEA:53836]
  UDP-3-O-[(3R)-3-hydroxytetradecanoyl]-alpha-D-glucosamine + (3R)-hydroxytetradecanoyl-[ACP] = UDP-2-N,3-O-bis[(3R)-3-hydroxytetradecanoyl]-alpha-D-glucosamine + holo-[ACP] + H(+) [RHEA:17817]
  Evidence for the pathway: by sequence model
Step 4 of 6: UDP-2,3-diacylglucosamine hydrolase, gene lpxH (YPTB1033), UniProt Q66DL1, EC 3.6.1.54
  UDP-2-N,3-O-bis[(3R)-3-hydroxytetradecanoyl]-alpha-D-glucosamine + H2O = 2-N,3-O-bis[(3R)-3-hydroxytetradecanoyl]-alpha-D-glucosaminyl 1-phosphate + UMP + 2 H(+) [RHEA:25213]
  Cofactors: Mn(2+)
  Location: Cell inner membrane; Peripheral membrane protein; Cytoplasmic side
  Evidence for the pathway: by sequence model
Step 5 of 6: Lipid-A-disaccharide synthase, gene lpxB (YPTB2990), UniProt Q667K2, EC 2.4.1.182
  2-N,3-O-bis[(3R)-3-hydroxytetradecanoyl]-alpha-D-glucosaminyl 1-phosphate + UDP-2-N,3-O-bis[(3R)-3-hydroxytetradecanoyl]-alpha-D-glucosamine = lipid A disaccharide (E. coli) + UDP + H(+) [RHEA:22668]
  a lipid X + a UDP-2-N,3-O-bis[(3R)-3-hydroxyacyl]-alpha-D-glucosamine = a lipid A disaccharide + UDP + H(+) [RHEA:67828]
  Evidence for the pathway: by sequence model
Step 6 of 6: Tetraacyldisaccharide 4'-kinase, gene lpxK (YPTB1421), UniProt Q66CI2, EC 2.7.1.130
  a lipid A disaccharide + ATP = a lipid IVA + ADP + H(+) [RHEA:67840]
  Evidence for the pathway: by sequence model
